Automatic matches of the figure's words to Homo sapiens gene names (unchecked): FASN, FAS, FES, CBR4, HTD2, MECR, HEXA, OXSM, CP

Caption: Mapping of the identified gene classes of MetaCyc PWYG-321 mycolate biosynthesis to the KEGG ko00061 fatty acid biosynthesis pathway
Paper: Systemic metabolic depletion of gut microbiome undermines responsiveness to melanoma immunotherapy. Natalia V Zakharevich, et al. Life Sci Alliance. 2024 May;7(5). PMC10917649, SF6
Pathway figure: Mapping of the identified gene classes of MetaCyc PWYG-321 mycolate biosynthesis to the KEGG ko00061 fatty acid biosynthesis pathway
